MicroRNA sequence analysis identifies microRNAs associated with peri-implantitis in dogs
MicroRNA sequence analysis identifies microRNAs associated with peri-implantitis in dogs. Xiaolin Wu, et al. Biosci Rep. 2017 Oct 31;37(5):BSR20170768. PMC5964874, F4

Yellow nodes represent up-regulated genes enriched in peri-implantitis.

Text mining of the figure suggests these Homo sapiens genes: NGF, BDNF, HP, MPI, EGF, EGFR, GRB2, RAF1, SRF, MOS, FLNA, C2, JUND, TNF, TRAF2, FAS, DAXX, MAX, MEF2C, CD14, TAB2, TRAF6, ECSIT, NLK
